Organism: Frankineae/Propionibacterineae/Pseudonocardiaceae
Source: RegPrecise 3
Regulator type: Transcription factor
Regulation mode: repressor
Genomes: Frankia sp. EAN1pec (3 genes); Frankia sp. CcI3 (3 genes); Nocardioides sp. JS614 (3 genes); Acidothermus cellulolyticus 11B (3 genes); Saccharopolyspora erythraea NRRL 2338 (3 genes); Actinosynnema mirum DSM 43827 (3 genes); Saccharomonospora viridis DSM 43017 (3 genes); Nakamurella multipartita DSM 44233 (3 genes)
Most common sites: CATCTCATCTCCTGAGATG, CATCTCAGGAGATGAGATG, CATCCCACATCATGAGACA, TGTCTCATGATGTGGGATG, CATCCCATGATCTGAGACG, CGTCTCAGATCATGGGATG

Regulated gene orthologs, most conserved first:
- leuC (3-isopropylmalate dehydratase large subunit (EC 4.2.1.33)): 8 of 8 genomes (Franean1_1113, Francci3_3621, Noca_3298, Acel_1591, SACE_6144, Amir_6006, Svir_09060, Namu_1478)
- leuD (3-isopropylmalate dehydratase small subunit (EC 4.2.1.33)): 8 of 8 genomes (Franean1_1114, Francci3_3620, Noca_3297, Acel_1590, SACE_6143, Amir_6005, Svir_09070, Namu_1479)
- ltbR (Leucine biosynthesis transcriptional regulator LtbR, IclR family): 8 of 8 genomes (Franean1_1112, Francci3_3622, Noca_3299, Acel_1592, SACE_6145, Amir_6007, Svir_09050, Namu_1477)

Regulog: LtbR - Frankineae/Propionibacterineae/Pseudonocardiaceae
Biological process: Leucine biosynthesis
Regulator family: IclR
